Reaction: Retinal <=> Iodopsin + hn
KEGG reaction R02128

[Equation]
Retinal <=> Iodopsin + hn

[Compounds]
- hn (C00205)
- Retinal (C00376, C20H28O)
- Iodopsin (C05917, C20H28R)

[Substrate-product pairs]
- Retinal / Iodopsin (RC01826)

[Pathways]
- Retinol metabolism (map00830)

[Comment]
- incomplete reaction
- non-enzymatic
